mannitol biosynthesis

Organisms with evidence: Apium graveolens
Source: PlantCyc 17.0

Identifier: PWY-3881
Pathway class: Alditol Biosynthesis
Expected taxonomic range: Tracheophyta

Summary:
Mannitol, a six carbon polyol, is the most widely distributed sugar alcohol in nature and has been reported in more than 100 species of vascular plants. Mannitol is known as a 'compatible solute' because its accumulation does not interfere with normal metabolism. High compatible solute concentrations prevent loss of water or balance salt accumulation; however protection may also occur at concentrations too low for significant osmotic effects. It has been suggested that sugar alcohols, because of their water-like hydroxyl groups, may mimic the structure of water and maintain an artificial sphere of hydration around macromolecules. They have also been postulated as scavengers of activated oxygen species preventing peroxidation of lipids and resulting cell damage. In plants, mannitol comprises a significant portion of the soluble carbohydrates in many species. Mannitol synthesis occurs simultaneously with either sucrose synthesis or with raffinose saccharide synthesis. To date no plants have been found that only produce mannitol. Mannitol is a major photosynthetic product and form of transportable carbohydrate comprising 10 to 60% of the soluble carbohydrates. Additionally, mannitol-producing plants exhibit a high degree of salt tolerance. In higher plants, mannitol biosynthesis occurs via the isomerization of fructose-6-phosphate to mannose-6-phosphate which is in turn converted to mannitol-1-phosphate by the NADPH-dependent mannose-6-phosphate reductase, M6PR. The final step of conversion of mannitol-1-phosphate to mannitol is irreversible. Interestingly, transgenic Arabidopsis plants overexpressing Apium graveolens M6PR were shown to produce mannitol but also a mannitol-derivative: 1-O-β-D-glucopyranosyl-D-mannitol (GPM), one of two constituents of the industrial sweetener isomalt. Incidentally, these transgenic plants were also shown to have increased salt-tolerance without any observed phenotypical defects.

Steps:
1. β-D-fructofuranose 6-phosphate <=> D-mannopyranose 6-phosphate (EC 5.3.1.8; MANNPISOM-RXN)
   enzyme: mannose-6-phosphate isomerase [Arabidopsis thaliana], encoded by AT1G67070, AT3G02570
   enzyme: phosphomannose isomerase [Cassia coluteoides], gene not recorded; inhibited by D-mannonate 6-phosphate (competitive), D-erythrose 4-phosphate (competitive), 2-deoxy-6-phospho-D-gluconate (competitive), D-mannitol 1-phosphate (competitive). Note: Phosphomannose isomerase (PMI) is involved in the early steps of the (1->4) β mannan chain of galactomannan by catalyzing the conversion of fructose-6-phosphate to mannose-6-phosphate. It is also involved in the reverse reaction during utilization of mannose. PMI was isolated from germinating Cassia coluteoides seeds. An isozyme of PMI was found in developing Cassia coluteoides pods. Both enzyme displayed maximal activity at pH 7.0, with 50% activity at about pH 6.0, but both showed relatively high activity up to pH 11. Their Km values with mannose-6-phosphate slightly varied from 1600 μM to 1900 μM for the seed and pod isozyme, respectively.
   enzyme: phosphomannose isomerase [Apium graveolens], gene not recorded. Note: Phosphomannose isomerase (PMI) is involved in the early steps of the (1->4) β mannan chain of galactomannan by catalyzing the conversion of fructose-6-phosphate to mannose-6-phosphate. It is also involved in the reverse reaction during utilization of mannose. Very high PMI activity (0.5 to 1.0 μmol.min^-1.g^-1 fresh weight) was detected in the petioles of Apium graveolens. The enzyme has not been purified.
2. D-mannopyranose 6-phosphate + NADPH + H+ => NADP+ + D-mannitol 1-phosphate (EC 1.1.1.224; MANNOSE-6-PHOSPHATE-6-REDUCTASE-RXN)
   enzyme: mannose 6-phosphate reductase [Apium graveolens], encoded by M6PR; evidence: PMID 12231825. Note: NADPH-dependent mannose-6-phosphate reductase (M6PR) is a key enzyme involved in the biosynthesis of mannitol in plants. It has been almost exclusively found in the cytosol of leaf cells containing ribulose-1,5-biphosphate carboxylase/oxygenase. The Apium graveolens gene encoding M6PR has been expressed in Escherichia coli to produce a functional recombinant M6PR. The enzyme characteristics of the recombinant protein were found to be similar to that of the purified celery leaf enzyme. For leaf and recombinant M6PR, Vmax values for mannose-6-phosphate were 6.8 and 8.0 μmol.mg^-1 protein.min^-1, respectively, and Km values were 13.6 mM and 10.1 mM, respectively. For NADPH, Vmax values were 3.7 and 6.0 μmol.mg^-1 protein.min^-1, respectively, and Km values were 2.1 mM and 6.2 mM, respectively.
3. H2O + D-mannitol 1-phosphate => phosphate + D-mannitol (EC 3.1.3.22; MANNITOL-1-PHOSPHATASE-RXN)
   enzyme: mannose-1-phosphate phosphatase [Apium graveolens], gene not recorded; inhibited by EDTA. Note: Mannitol-1-phosphate phosphatase is involved dephosphorylation of mannitol-1-phosphate to mannitol. The activity of this cytoplasmic enzyme (31 μmol.h^-1.mg^-1 chlorophyll) was detected in whole leaf extracts of Apium graveolens (as well as in extracts from Vigna mungo and Secale cereale L., albeit with lower activities). Mannitol-1-phosphate phosphatase activity in desalted crude extracts from celery leaves required Mg2+. The enzyme has not been purified.

Genes (3): AT1G67070, AT3G02570, M6PR
